Processive complex (Processive complex [nucleoplasm])
Signalling relations curated in SPIKE. Organism: Homo sapiens.
Generated from Reactome Processive_complex__nucleoplasm_1

Complex with members: RNA primer-DNA primer:origin duplex:PCNA, DNA Polymerase delta tetramer
Member of: Processive complex:Okazaki fragment:Flap:RPA heter (complex)